# Golgin45-Grasp55 complex

Organism: Rattus norvegicus
Source: CORUM
Cell line: Golgi membranes
Purification: affinity chromatography technologies; coimmunoprecipitation
Reference: PMID 11739401

Subunits (2):
- Gorasp2 (golgi reassembly stacking protein 2): Golgi reassembly-stacking protein 2
- Blzf1 (basic leucine zipper nuclear factor 1): Basic leucine zipper nuclear factor 1

Functions: Golgi membrane; regulation of vesicle-mediated transport
